A KEGG ortholog group

Functional classification:
* KEGG Orthology (KO) > Brite Hierarchies > Protein families: genetic information processing > Ribosome biogenesis
* KEGG Orthology (KO) > Brite Hierarchies > RNA family > Non-coding RNAs
* Ribosome biogenesis > Related small nucleolar RNAs > Box C/D snoRNAs > SnoRNAs involved in processing reactions
* Non-coding RNAs > Small nucleolar RNA

This ortholog is small nucleolar RNA SNORD88.
KEGG ortholog K14917
Symbol: SNORD88

Genes in model organisms:
* Homo sapiens (human): 124903100, SNORD88A, SNORD88B, SNORD88C
* Mus musculus (house mouse): Snord88a, Snord88c, Gm26247, Gm23991
* Rattus norvegicus (rat): Snord88a, 120100471, Snord88c, Snord88b
* Danio rerio (zebrafish): 137490050

References:
* Chen S et al. SIRT7-dependent deacetylation of the U3-55k protein controls pre-rRNA processing. Nat Commun 7:10734 (2016) PMID:26867678
